NOBOX (NOBOX oogenesis homeobox)
Homo sapiens, CollecTRI

Content: signed transcription factor to target gene interactions collected from curated and text-mined resources

Activated targets (1):
- POU5F1 (POU class 5 homeobox 1): ExTRI, NTNU curated; PMID 16997917

Targets with no sign in the literature, counted as activated by default (2):
- BGLAP (bone gamma-carboxyglutamate protein): ExTRI; PMID 9804819
- GDF9 (growth differentiation factor 9): ExTRI; PMID 16997917, 23078866
